Reaction: beta-D-glucose 6-phosphate (MNXM1105856) + 3-nitrophenol (MNXM14595) = 3-Nitrophenyl 6-phospho-beta-D-glucoside (MNXM166217) + H2O (WATER)
Not balanced or not checked.
Compounds:
- beta-D-glucose 6-phosphate (MNXM1105856; chebi:58247), C6H11O9P, charge -2, SMILES O=P([O-])([O-])OC[C@H]1O[C@@H](O)[C@H](O)[C@@H](O)[C@@H]1O
- 3-nitrophenol (MNXM14595; chebi:34346), C6H5NO3, charge 0, SMILES O=[N+]([O-])C1=CC=CC(O)=C1
- 3-Nitrophenyl 6-phospho-beta-D-glucoside (MNXM166217; sabiorkM:27745)
- H2O (WATER; mnx:WATER), H2O, charge 0, SMILES [H]O[H]

The same reaction in each source database:
- SABIO-RK: H2O + 3-Nitrophenyl 6-phospho-beta-D-glucoside = beta-D-Glucose 6-phosphate + 3-Nitrophenol

Names: maltose-6'-phosphate glucosidase
EC numbers: 3.2.1.122 (maltose-6'-phosphate glucosidase)
Source identifiers: SABIO-RK 12452
MetaNetX MNXR131341
